Drug: Zalifrelimab (USAN/INN)
KEGG drug D11823

Properties:
- Formula: C6402H9918N1714O1998S46
- Exact mass: 144249.4322
- Mol weight: 144338.61
- Type: Peptide Monoclonal antibody
- Sequence: (Heavy chain) EVQLVESGGG LVKPGGSLRL SCAASGFTFS SYSMNWVRQA PGKGLEWVSS ISSSSSYIYY ADSVKGRFTI SRDNAKNSLY LQMNSLRAED TAVYYCARVG LMGPFDIWGQ GTMVTVSSAS TKGPSVFPLA PSSKSTSGGT AALGCLVKDY FPEPVTVSWN SGALTSGVHT FPAVLQSSGL YSLSSVVTVP SSSLGTQTYI CNVNHKPSNT KVDKRVEPKS CDKTHTCPPC PAPELLGGPS VFLFPPKPKD TLMISRTPEV TCVVVDVSHE DPEVKFNWYV DGVEVHNAKT KPREEQYNST YRVVSVLTVL HQDWLNGKEY KCKVSNKALP APIEKTISKA KGQPREPQVY TLPPSREEMT KNQVSLTCLV KGFYPSDIAV EWESNGQPEN NYKTTPPVLD SDGSFFLYSK LTVDKSRWQQ GNVFSCSVMH EALHNHYTQK SLSLSPGK (Light chain) EIVLTQSPGT LSLSPGERAT LSCRASQSVS RYLGWYQQKP GQAPRLLIYG ASTRATGIPD RFSGSGSGTD FTLTITRLEP EDFAVYYCQQ YGSSPWTFGQ GTKVEIKRTV AAPSVFIFPP SDEQLKSGTA SVVCLLNNFY PREAKVQWKV DNALQSGNSQ ESVTEQDSKD STYSLSSTLT LSKADYEKHK VYACEVTHQG LSSPVTKSFN RGEC (Disulfide bridge: H22-H96, H145-H201, H221-L214, H227-H'227, H230-H'230, H262-H322, H368-H426, H'22-H'96, H'145-L'201, H'221-L'214, H'262-H'322, H'368-H'426, L23-L88, L134-L194, L'23-L'88, L'134-L'194)

Efficacy:
- Antineoplastic, Immune checkpoint inhibitor, Anti-CTLA4 antibody

Targets:
- CTLA4 (CD152)

Pathways of the targets:
- T cell receptor signaling pathway (hsa04660)

Class:
- Antineoplastic
- DG02938  Immune checkpoint inhibitor

Classification:
- Drug groups > Antineoplastic > DG02938  Immune checkpoint inhibitor
- Target-based classification of drugs > Cell surface molecules and ligands > Other cell surface molecules > Immune checkpoints > CTLA4 (CD152)

Cross-references:
- CAS: 2148321-69-9
- PubChem: 405226688
